Alpha-ribazole biosynthesis in Xanthomonas campestris pv. campestris (strain B100)

Class: Nucleoside biosynthesis

Sub-pathway: alpha-ribazole from 5,6-dimethylbenzimidazole
Step 1 of 2: Nicotinate-nucleotide--dimethylbenzimidazole phosphoribosyltransferase, gene cobT (xcc-b100_1136), UniProt B0RPU9, EC 2.4.2.21
  5,6-dimethylbenzimidazole + nicotinate beta-D-ribonucleotide = alpha-ribazole 5'-phosphate + nicotinate + H(+) [RHEA:11196]
  Evidence for the pathway: by sequence model
